Kv11.3
Class: voltage-gated ion channel
Family: Voltage-gated potassium channels (Kv)
Genes: human KCNH7; mouse Kcnh7; rat Kcnh7

Ligands:
1. NS1643 (activator; rat; 10 µM NS1643 produced a -15 to -20mV shift in V0.5 of channel activation; PMID 23226420)
2. BeKm-1 (channel blocker, pore blocker; pKd 7.9; rat; PMID 17097705)
3. E4031 (channel blocker; pKd 6.7; rat; PMID 9390998)
4. ErgTx-1 (channel blocker, pore blocker; pKd 8.4; rat; PMID 17097705)